Organism: Arabidopsis thaliana

Receptors in cell-cell communication lists:
1. AT2G23950: listed by PlantPhoneDB; from literature
2. BAM1 (Leucine-rich repeat receptor-like serine/threonine-protein kinase BAM1): listed by PlantPhoneDB; from literature
3. BAM2 (Leucine-rich repeat receptor-like serine/threonine-protein kinase BAM2): listed by PlantPhoneDB; from literature
4. CLV2 (Receptor-like protein CLAVATA2): listed by PlantPhoneDB; from literature
5. CRN (Inactive leucine-rich repeat receptor-like protein kinase CORYNE): listed by PlantPhoneDB; from literature

Ligand: CLE11
Protein name: CLAVATA3/ESR (CLE)-related protein 11